Kinetic measurements of one enzymatic reaction
Homo sapiens: 3(or 17)beta-hydroxysteroid dehydrogenase (EC 1.1.1.51), HSD17B10 (Q99714). Source: Human brain short chain L-3-hydroxyacyl coenzyme A dehydrogenase is a single-domain multifunctional enzyme. Characterization of a novel 17beta-hydroxysteroid dehydrogenase (PMID 10329704).
  - reverse direction; tissue brain; rate law Michaelis-Menten; recombinant; pH 8, 25 °C; concentration(5alpha-Androstane-3alpha,17beta-diol) 0.0001 M, kcat 0.093 ± 0.0028 s^-1, Vmax 2.167e-06 ± 3e-08 mol s^-1 g^-1, concentration(NAD+) 0 to 0.001 M, Km(NAD+) 0.00021 ± 1.6e-05 M
  - reverse direction; tissue brain; rate law Michaelis-Menten; recombinant; pH 8, 25 °C; kcat 0.093 ± 0.0028 s^-1, Km(5alpha-Androstane-3alpha,17beta-diol) 3.4e-05 ± 2.4e-06 M, concentration(5alpha-Androstane-3alpha,17beta-diol) 0 to 0.0001 M, concentration(NAD+) 0.001 M, Vmax 2.167e-06 ± 3e-08 mol s^-1 g^-1
Rattus norvegicus: 3(or 17)beta-hydroxysteroid dehydrogenase (EC 1.1.1.51), Akr1c12 (Q2MHD9). Source: Molecular cloning of a novel type of rat cytoplasmic 17beta-hydroxysteroid dehydrogenase distinct from the type 5 isozyme (PMID 16788056).
  - reverse direction; tissue liver; rate law Michaelis-Menten; recombinant; pH 7.4, 25 °C; kcat/Km(5alpha-Androstane-3alpha,17beta-diol) 4167 M^-1 s^-1, concentration(NAD+) 0.001 M, Km(5alpha-Androstane-3alpha,17beta-diol) 1.7e-05 M, kcat 0.07 s^-1

Reaction: NADH + H+ + 5alpha-Androstane-3alpha-ol-17-one <-> NAD+ + 5alpha-Androstane-3alpha,17beta-diol (SABIO-RK)
MetaNetX Reaction: MNXR144284
Rhea Reaction: 42125